A compound

## Properties
  Formula: C15H20N3O3R

## Reactions
  this compound + 5'-Deoxyadenosine + L-Methionine + Acceptor <=> C-Terminal [mycofactocin precursor peptide]-glycyl-L-valyl-4-[2-aminoethenyl]phenol + S-Adenosyl-L-methionine + Reduced acceptor (R12750, EC 4.1.99.26)
  this compound + H2O <=> C-Terminal [mycofactocin precursor peptide]-glycine + 3-Amino-5-[(4-hydroxyphenyl)methyl]-4,4-dimethylpyrrolidin-2-one (R12801, EC 3.4.14.14)

Name of this compound: C-Terminal [mycofactocin precursor peptide]-glycyl-3-amino-5-[(4-hydroxyphenyl)methyl]-4,4-dimethylpyrrolidin-2-one
KEGG compound C22365

## Comment
  R = MftA

## Cross-references
  PubChem: 497619725
